CDP-diacylglycerol biosynthesis in Shewanella sp. (strain ANA-3)

Class: Phospholipid metabolism

Sub-pathway: CDP-diacylglycerol from sn-glycerol 3-phosphate
Step 1 of 3: Glycerol-3-phosphate acyltransferase, gene plsB (Shewana3_3988), UniProt A0L2D7, EC 2.3.1.15
  sn-glycerol 3-phosphate + an acyl-CoA = a 1-acyl-sn-glycero-3-phosphate + CoA [RHEA:15325]
  Location: Cell inner membrane; Peripheral membrane protein; Cytoplasmic side
  Evidence for the pathway: by sequence model
